Relations of Homo sapiens alkane-alpha,omega-diammonium(2+) in HumanCyc, through Pathway Commons
The pairs below are inferred automatically from reactions and complexes. Any citations are for those, not for the pair itself.

alkane-alpha,omega-diammonium(2+) is produced from spermine(4+).